A lipid-related gene of Arabidopsis thaliana (LIPID MAPS Proteome Database).

Disruption Phenotype: Defects in endoplasmic reticulum (ER) protein export and organizational defects in the ER, including aggregation of ER around the nucleus. Increased sensitivity to salt. {ECO:0000269 PubMed:19880612, ECO:0000269 PubMed:20626647, ECO:0000269 PubMed:23155454}.
Function: Involved in organization of the endomembrane system and is required for endoplasmic reticulum morphology and organelle distribution. May act by inhibiting the formation of PYK10 complex by binding to GLL23 and exporting it from the ER. Required for proper subcellular localization of myrosinase TGG2. Has no lipase or esterase activity. {ECO:0000269 PubMed:19880612, ECO:0000269 PubMed:20626647, ECO:0000269 PubMed:23155454, ECO:0000269 PubMed:24330158}.
Induction: Up-regualted by methyl jasmonate and upon pathogen infection. {ECO:0000269 PubMed:19880612}.
Similarity: Belongs to the 'GDSL' lipolytic enzyme family. {ECO:0000305}.
Subcellular Location: Vacuole. Endoplasmic reticulum. Note=Also found in ER bodies. Retained in the ER when mutated.
Subunit: Interacts with the PYK10 complex and TGG2, but not with TGG1 or PEN2. {ECO:0000269 PubMed:19880612, ECO:0000269 PubMed:23155454}.
Tissue Specificity: Expressed throughout the seedling, rosette leaves, roots, inflorescence and imbibed seed, but not in pollen. {ECO:0000269 PubMed:19880612}.
BioCyc pathways: methyl indole-3-acetate interconversion
GO function: hydrolase activity, acting on ester bonds (IEA)
GO process: endoplasmic reticulum organization (IMP); intracellular protein transport (IMP); lipid metabolic process (IEA); protein exit from endoplasmic reticulum (IMP)
GO component: endoplasmic reticulum (IDA); ER body (IDA); plant-type vacuole membrane (IDA); plasmodesma (IDA); vacuole (IDA)
Domains: Lipase, GDSL

The entry described above is MVP1, protein MODIFIED VACUOLE PHENOTYPE 1 (Arabidopsis thaliana).